MNXR203018: reaction in the MetaNetX namespace

Reaction: L-alpha-aminoacyl-L-lysine (MNXM1561358) [side 1] = L-alpha-aminoacyl-L-lysine (MNXM1561358) [side 2]
Mass and charge balanced. Transport between compartments.
Compounds:
- L-alpha-aminoacyl-L-lysine (MNXM1561358; chebi:229966), C8H17N3O3*, charge 1, SMILES [*][C@H]([NH3+])C(=O)N[C@@H](CCCC[NH3+])C(=O)[O-]

The same reaction in each source database:
- Rhea 79383: L-alpha-aminoacyl-L-lysine(out) = L-alpha-aminoacyl-L-lysine(in)
